HUC-MSCs alleviating NAFLD
Human umbilical cord-derived mesenchymal stem cells ameliorate non-alcoholic fatty liver disease via activating TFEB-mediated autophagy in male mice. Huina Zhang, et al. Stem Cell Res Ther. 2026;17(NA). PMC12817827, F8

Schematic diagram of hUC-MSCs alleviating NAFLD. hUC-MSCs alleviated steatosis, inflammation and fibrosis in NAFLD via inducing autophagy, which was mediated through AMPK-mTOR-TFEB signaling pathway
